# HERV-K_5q33.3 provirus ancestral Pol protein (gene ERVK-10, UniProt P10266, HMDBP11884); also called HERV-K10 Pol protein, HERV-K107 Pol protein

Organism: Homo sapiens
EC: 2.7.7.49, 3.1.26.4
Specific function: Early post-infection, the reverse transcriptase converts the viral RNA genome into double-stranded viral DNA. The RNase H domain of the reverse transcriptase performs two functions. It degrades the RNA template and specifically removes the RNA primer from the RNA/DNA hybrid. Following nuclear import, the integrase catalyzes the insertion of the linear, double-stranded viral DNA into the host cell chromosome. Endogenous Pol proteins may have kept, lost or modified their original function during evolution.
Domains: IN_DBD_C (PF00552), Integrase_Zn (PF02022), rve (PF00665), RVT_thumb (PF06817)

## Reactions
Deoxynucleoside triphosphate + DNA(n) = Pyrophosphate + DNA(n + 1) (experimental data)

## Associated metabolites
Pyrophosphate

## Gene Ontology
Biological process: nucleic acid phosphodiester bond hydrolysis; RNA-dependent DNA replication; DNA integration; DNA recombination
Molecular function: ribonuclease H activity; RNA-directed DNA polymerase activity; DNA binding; RNA binding; zinc ion binding; metal ion binding